Text mining of the figure suggests these Homo sapiens genes: AIM2, RHOA, NLRP3, NLRC4, NLRP1, NINJ1, GSDMD

Caption: Molecular mechanism of the canonical pyroptosis pathway. (A) AIM2 inflammasome activation pathway. Upon stimulation by bacterial or viral dsDNA, AIMs undergo oligomerisation and subsequently associate with procaspase‐1 through an ASC‐dependent mechanism. (B) NLRC4 inflammasome activation pathway. Activation of the NLRC4 inflammasome requires hNAIP‐mediated recognition of flagellin, needle proteins and the rod component of bacterial T3SS. (C) NLRP1 inflammasome activation pathway. In the presence of bacterial or viral proteases, the NLRP1 inhibitory domain undergoes proteolytic degradation and subsequent activation. It subsequently assembles with procaspase‐1 in an ASC‐dependent or ASC‐independent manner to form an inflammasome. (D) Pyrin inflammasome activation pathway. Following RhoA GTPase inactivation by stimuli such as bacterial toxins, the PKN1/2‐mediated phosphorylation of pyrin is impaired, leading to its dissociation from the inhibitory 14‐3‐3 proteins and subsequent activation. (E) NLRP3 inflammasome activation pathway. In its autoinhibited state, NLRP3 is in a cage conformation. Multiple stimuli—including potassium (K+) efflux, the bacterial toxin nigericin, gout‐associated urate crystals and extracellular ATP—induce NLRP3 activation and organise into a decameric inflammasome complex. Created in Adobe Illustrator 2025
Paper: Unveiling the Role of circRNAs in Pyroptotic Signalling: From Molecular Crosstalk to Disease Modulation. Tengyu Jin, et al. J Cell Mol Med. 2025 Nov;29(22). PMC12643049, F1
Pathway figure: Molecular mechanism of the canonical pyroptosis pathway
